Pathway: D-tagatose 6-phosphate degradation
Organism: Salmonella typhi

Class: Carbohydrate metabolism

Sub-pathway: D-glyceraldehyde 3-phosphate and glycerone phosphate from D-tagatose 6-phosphate
Step 2 of 2: D-tagatose-1,6-bisphosphate aldolase subunit GatY, gene gatY (STY3435), UniProt Q8XGZ9, EC 4.1.2.40
  D-tagatofuranose 1,6-bisphosphate = D-glyceraldehyde 3-phosphate + dihydroxyacetone phosphate [RHEA:22948]
  Cofactors: Zn(2+)
  Function: Catalytic subunit of the tagatose-1,6-bisphosphate aldolase GatYZ, which catalyzes the reversible aldol condensation of dihydroxyacetone phosphate (DHAP or glycerone-phosphate) with glyceraldehyde 3-phosphate (G3P) to produce tagatose 1,6-bisphosphate (TBP). Requires GatZ subunit for full activity and stability. Is involved in the catabolism of galactitol.
  Evidence for the pathway: by sequence model
